One subsystem of Curated model of A. baumannii ATCC 19606 (BioModels MODEL2406250008), a genome-scale metabolic model of Acinetobacter baumannii ATCC 19606 = CIP 70.34 = JCM 6841: 4 reactions and 21 genes.

- 3-Methylbutanoyl-CoA + FAD <=> 3-Methylcrotonyl-CoA + FADH2 in the cytoplasm. 3-methylbutanoyl-CoA:electron-transfer flavoprotein 2,3-oxidoreductase (EC 1.3.8.4, 1.3.8.7), encoded by PROKKA_03038 or PROKKA_01632 or PROKKA_03744.
- ATP + 3-Methylcrotonyl-CoA + HCO3- => ADP + Orthophosphate + 3-Methylglutaconyl-CoA in the cytoplasm. 3-Methylcrotonoyl-CoA:carbon-dioxide ligase (ADP-forming) (EC 6.4.1.4), encoded by PROKKA_01639 or PROKKA_03743.
- 2-Methylprop-2-enoyl-CoA + H2O => (S)-3-Hydroxyisobutyryl-CoA in the cytoplasm. (S)-3-Hydroxyisobutyryl-CoA hydro-lyase (EC 4.2.1.17), encoded by PROKKA_00996 or PROKKA_00204 or PROKKA_03671 or PROKKA_03721 or PROKKA_03742 or PROKKA_02023 or PROKKA_01638 or PROKKA_03089 or PROKKA_03728 or PROKKA_03672 or PROKKA_03338 or PROKKA_00568 or PROKKA_00997.
- (S)-3-Hydroxyisobutyrate + NAD+ <=> (S)-Methylmalonate semialdehyde + NADH + H+ in the cytoplasm. 3-Hydroxy-2-methylpropanoate:NAD+ oxidoreductase (EC 1.1.1.31, 1.1.1.35), encoded by PROKKA_03590 or PROKKA_02492 or PROKKA_00821.

Subsystem: Valine, leucine and isoleucine degradation; rn01100 Metabolic pathways